Biotransformation rule bt0324: Thiophene-2-carboxyl-CoA -> 5-Oxo-4,5-dihydrothiophene-2-carboxyl-CoA (EAWAG-BBD)

Aerobic Likelihood: Unlikely
EAWAG-BBD Reaction(s):
- Thiophene-2-carboxyl-CoA (CC(C)(COP(O)(=O)OP(O)(=O)OC[C@H]1O[C@H]([C@H](O)[C@@H]1OP(O)(O)=O)n1cnc2c(N)ncnc12)[C@@H](O)C(=O)NCCC(=O)NCCSC(=O)c1cccs1) + O2 + 2H+ + 2e- => 5-Oxo-4,5-dihydrothiophene-2-carboxyl-CoA (CC(C)(COP(O)(=O)OP(O)(=O)OCC1OC(C(O)C1OP(O)(O)=O)n1cnc2c(N)ncnc12)C(O)C(=O)NCCC(=O)NCCSC(=O)C1=CCC(=O)S1) + H2O; catalysed by thiophene-2-carboxyl-CoA monooxygenase (EC 1.14.99.35); reference: Bambauer A, Rainey FA, Stackebrandt E, Winter J. Arch Microbiol (1998) 169(4): 293-302.
Comments:
The starting product for this rule appears aromatic. However, the enzyme probably stabilizes a double bond between C4 and C5. C5 is then hydroxylated to form an enol, which spontaneously tautomerizes to the keto form seen in the ending product. CoA ligation to the carboxyl group occurs prior to the reaction but is bypassed in this rule for simplification.
Enzymes whose known reactions match this rule in silico (enviLink): thiophene-2-carboxyl-CoA monooxygenase (EC 1.14.99.35).